Regulog: SdhR - Burkholderia
Species: Burkholderia
Database: RegPrecise 3
Biological process: Tricarboxylic acid cycle
Regulator family: GntR/Others
Regulator type: Transcription factor
Genomes: Burkholderia mallei ATCC 23344 (9 genes); Burkholderia xenovorans LB400 (12 genes); Burkholderia vietnamiensis G4 (12 genes); Burkholderia pseudomallei K96243 (10 genes); Burkholderia cepacia AMMD (12 genes); Burkholderia phymatum STM815 (11 genes); Burkholderia sp. 383 (12 genes); Burkholderia glumae BGR1 (12 genes)
Most common sites: TCATATGTCTTATATAAGACAGATGT, ACATCTGTCTTATATAAGACATATGA, TCTTTTGTCTTATATAAGACTTGCGC, TCTTATGTCTTATATAAGACAGATGT, ACATCTGTCTTATATAAGACATAAGA, TCTTATGTCTTATATAAGACATAACT

Regulated gene orthologs, most conserved first:
- icd (Isocitrate dehydrogenase [NADP] (EC 1.1.1.42)): 8 of 8 genomes (BMA0486, Bxe_A0797, Bcep1808_2602, BPSL0896, Bamb_2572, Bphy_0565, Bcep18194_A5856, bglu_1g28920)
- sdhR (Transcriptional regulator of TCA cycle, GntR family): 8 of 8 genomes (BMAA1750, Bxe_B2896, Bcep1808_4409, BPSS1721, Bamb_3310, Bphy_4360, Bcep18194_B2153, bglu_2g08220)
- sdhC (Succinate dehydrogenase cytochrome b-556 subunit): 8 of 8 genomes (BMAA1749, Bxe_B2895, Bcep1808_4410, BPSS1720, Bamb_3311, Bphy_4361, Bcep18194_B2152, bglu_2g08230)
- sdhD (Succinate dehydrogenase hydrophobic membrane anchor protein): 8 of 8 genomes (BMAA1748, Bxe_B2894, Bcep1808_4411, BPSS1719, Bamb_3312, Bphy_4362, Bcep18194_B2151, bglu_2g08240)
- sdhA (Succinate dehydrogenase flavoprotein subunit (EC 1.3.99.1)): 8 of 8 genomes (BMAA1747, Bxe_B2893, Bcep1808_4412, BPSS1718, Bamb_3313, Bphy_4363, Bcep18194_B2150, bglu_2g08250)
- sdhB (Succinate dehydrogenase iron-sulfur protein (EC 1.3.99.1)): 8 of 8 genomes (BMAA1746, Bxe_B2892, Bcep1808_4413, BPSS1717, Bamb_3314, Bphy_4364, Bcep18194_B2149, bglu_2g08260)
- COG2938 (succinate dehydrogenase iron-sulfur subunit): 8 of 8 genomes (BMAA1745, Bxe_B2891, Bcep1808_4414, BPSS1716, Bamb_3315, Bphy_4365, Bcep18194_B2148, bglu_2g08270)
- gltA (Citrate synthase (si) (EC 2.3.3.1)): 8 of 8 genomes (BMAA1744, Bxe_B2890, Bcep1808_4415, BPSS1715, Bamb_3316, Bphy_4366, Bcep18194_B2147, bglu_2g08280)
- mdh (Malate dehydrogenase (EC 1.1.1.37)): 8 of 8 genomes (BMAA1751, Bxe_B2898, Bcep1808_4408, BPSS1722, Bamb_3309, Bphy_4358, Bcep18194_B2154, bglu_2g08210)
- acnB (Aconitate hydratase 2 (EC 4.2.1.3)): 6 of 8 genomes (Bxe_B1533, Bcep1808_5672, Bamb_5692, Bphy_5855, Bcep18194_B1125, bglu_2g14740)
- citE (Citrate lyase beta chain (EC 4.1.3.6)): 5 of 8 genomes (Bcep1808_4407, BPSS1723, Bamb_3308, Bcep18194_B2155, bglu_2g08200)
- aceA (Isocitrate lyase (EC 4.1.3.1)): 3 of 8 genomes (Bcep1808_4997, Bamb_3879, Bcep18194_B0610)
- icd2 (Isocitrate dehydrogenase [NADP] (EC 1.1.1.42); Monomeric isocitrate dehydrogenase [NADP] (EC 1.1.1.42)): 2 of 8 genomes (Bxe_B0532, bglu_1g28910)
